Organism: Klebsiella pneumoniae subsp. pneumoniae MGH 78578
Source: RegPrecise 3
Regulator type: RNA regulatory element
Size: 1 genes in 1 operons
Method: comparative genomics reconstruction; positions are relative to the first gene's start codon

Regulated operons:
- mgtE. Element: AACGATCTCGTTATG... at -238 (score 97.3). Genes: mgtE (KPN_03856): Magnesium transporter.

Regulon: ykoK regulon
Biological process: Magnesium homeostasis
Effector: Magnesium ion, (Mg2+)
Regulator family: RF00380
Regulog: ykoK - Enterobacteriales
